Organism: Homo sapiens
Type: enzyme
General function: Involved in acetyltransferase activity
Domains: Acetyltransf_2 (PF00797)

## Reactions
Acetyl-CoA+an arylamine = Coenzyme A+an N-acetylarylamine (experimental data)
Paraxanthine = 5-Acetylamino-6-formylamino-3-methyluracil (experimental data; R07940)
reaction R08036 (experimental data)
reaction R08248 (experimental data)
reaction R08250 (experimental data)

## Associated metabolites
Aniline; 3-Aminosalicylic acid

## Gene Ontology
Function: catalytic activity; transferase activity; transferase activity, transferring acyl groups; transferase activity, transferring acyl groups other than amino-acyl groups; acyltransferase activity; acetyltransferase activity
Process: metabolic process

Protein: Arylamine N-acetyltransferase 1 (gene NAT1, UniProt Q9HAQ5, HMDBP09149, locus 8p22)